Organism: Homo sapiens
EC: 2.3.2.13
General function: Involved in protein-glutamine gamma-glutamyltransferase activity
Specific function: Catalyzes the cross-linking of proteins and the conjugation of polyamines to proteins.
Domains: Transglut_C (PF00927), Transglut_core (PF01841), Transglut_N (PF00868)

Reactions
Protein glutamine + alkylamine = protein N(5)-alkylglutamine + Ammonia (experimental data)

Associated metabolites
Calcium; Ammonia; L-Glutamine (PMID 17139284, 17016423)

Gene Ontology
Biological process: peptide cross-linking
Function: catalytic activity; transferase activity; transferase activity, transferring acyl groups; protein-glutamine gamma-glutamyltransferase activity; transferase activity, transferring amino-acyl groups
Molecular function: metal ion binding; protein-glutamine gamma-glutamyltransferase activity
Process: macromolecule modification; protein modification process; macromolecule metabolic process; metabolic process; peptide cross-linking; post-translational protein modification

References
PMID 11390390

Protein: Protein-glutamine gamma-glutamyltransferase Z (gene TGM7, UniProt Q96PF1, HMDBP00693, locus 15q15.2); also called TG(Z), TGZ, TGase Z, TGase-7, Transglutaminase Z, Transglutaminase-7